mir-80 (WB:WBGene00003308)
Organism: Caenorhabditis elegans
Type: Gene Ontology causal activity model

Annotated activities:
- mir-80 acts in regulation of gene expression [PMID 24009527]